Left side:
- (3S)-hydroxy-(6Z,9Z)-dodecadienoyl-CoA [(3S,6Z,9Z)-3-hydroxydodecadienoyl-CoA(4−)]: CHEBI:233848; formula C33H50N7O18P3S, charge -4; SMILES CC/C=C\C/C=C\CC[C@H](O)CC(=O)SCCNC(=O)CCNC(=O)[C@H](O)C(C)(C)COP(=O)([O-])OP(=O)([O-])OC[C@H]1O[C@@H](n2cnc3c(N)ncnc32)[C@H](O)[C@@H]1OP(=O)([O-])[O-]
- NAD(+) [NAD(1−)]: CHEBI:57540; formula C21H26N7O14P2, charge -1; SMILES NC(=O)c1ccc[n+]([C@@H]2O[C@H](COP(=O)([O-])OP(=O)([O-])OC[C@H]3O[C@@H](n4cnc5c(N)ncnc54)[C@H](O)[C@@H]3O)[C@@H](O)[C@H]2O)c1
Right side:
- 3-oxo-(6Z,9Z)-dodecadienoyl-CoA [3-oxo-(6Z,9Z)-dodecadienoyl-CoA(4−)]: CHEBI:233849; formula C33H48N7O18P3S, charge -4; SMILES CC/C=C\C/C=C\CCC(=O)CC(=O)SCCNC(=O)CCNC(=O)[C@H](O)C(C)(C)COP(=O)([O-])OP(=O)([O-])OC[C@H]1O[C@@H](n2cnc3c(N)ncnc32)[C@H](O)[C@@H]1OP(=O)([O-])[O-]
- NADH [NADH(2−)]: CHEBI:57945; formula C21H27N7O14P2, charge -2; SMILES NC(=O)C1=CN([C@@H]2O[C@H](COP(=O)([O-])OP(=O)([O-])OC[C@H]3O[C@@H](n4cnc5c(N)ncnc54)[C@H](O)[C@@H]3O)[C@@H](O)[C@H]2O)C=CC1
- H(+) [hydron]: CHEBI:15378; formula H, charge 1; SMILES [H+]
Reaction SMILES (left to right): CC/C=C\C/C=C\CC[C@H](O)CC(=O)SCCNC(=O)CCNC(=O)[C@H](O)C(C)(C)COP(=O)([O-])OP(=O)([O-])OC[C@H]1O[C@@H](N2C=NC3=C2N=CN=C3N)[C@H](O)[C@@H]1OP(=O)([O-])[O-].NC(=O)C1=CC=C[N+]([C@@H]2O[C@H](COP(=O)([O-])OP(=O)([O-])OC[C@H]3O[C@@H](N4C=NC5=C4N=CN=C5N)[C@H](O)[C@@H]3O)[C@@H](O)[C@H]2O)=C1>>CC/C=C\C/C=C\CCC(=O)CC(=O)SCCNC(=O)CCNC(=O)[C@H](O)C(C)(C)COP(=O)([O-])OP(=O)([O-])OC[C@H]1O[C@@H](N2C=NC3=C2N=CN=C3N)[C@H](O)[C@@H]1OP(=O)([O-])[O-].NC(=O)C1=CN([C@@H]2O[C@H](COP(=O)([O-])OP(=O)([O-])OC[C@H]3O[C@@H](N4C=NC5=C4N=CN=C5N)[C@H](O)[C@@H]3O)[C@@H](O)[C@H]2O)C=CC1.[H+]
Status: preliminary, chemically balanced.

Enzymes curated in Swiss-Prot (4 proteins, 4 organisms):
- Homo sapiens (Human): HADHA, Trifunctional enzyme subunit alpha, mitochondrial (P40939; physiological direction left-to-right; curator inference; PMID:1550553, PMID:38372965, PMID:8163672, PMID:8651282)
- Mus musculus (Mouse): Hadha, Trifunctional enzyme subunit alpha, mitochondrial (Q8BMS1; physiological direction left-to-right; by similarity)
- Rattus norvegicus (Rat): Hadha, Trifunctional enzyme subunit alpha, mitochondrial (Q64428; physiological direction left-to-right; by similarity)
- Sus scrofa (Pig): HADHA, Trifunctional enzyme subunit alpha, mitochondrial (Q29554; physiological direction left-to-right; by similarity)

Literature: PMID:26474213

These participants make up RHEA:84683: (3S)-hydroxy-(6Z,9Z)-dodecadienoyl-CoA + NAD(+) = 3-oxo-(6Z,9Z)-dodecadienoyl-CoA + NADH + H(+)
Gene Ontology function: GO:0003857 (3S)-3-hydroxyacyl-CoA dehydrogenase (NAD+) activity
Comment: Inferred from experimental evidence in parent RHEA:78919.
Specific form of: a medium-chain (3S)-3-hydroxyacyl-CoA + NAD(+) = a medium-chain 3-oxoacyl-CoA + NADH + H(+) (RHEA:78919)
